Data on one enzyme class from the literature (BRENDA) (part 4 of 6)

Azarpira, N.; Ramzi, M.; Aghdaie, M.H.; Daraie, M.; Geramizadeh, B. Methylenetetrahydrofolate reductase C677T genotypes and clinical outcome following hematopoietic cell transplant (2007), Exp. Clin. Transplant., 5, 693-697.
Organisms: Homo sapiens
Substrates and products: 5,10-methylenetetrahydrofolate + reduced acceptor => 5-methyltetrahydrofolate + oxidized acceptor
Source tissue: blood
Variants: no association is observed between the C677T MTHFR gene polymorphism and the clinical outcome of patients treated with hematopoietic cell transplant

Azarpira, N.; Raisjalali, G.; Darai, M. Polymorphism of the methylenetetrahydrofolate reductase C677T gene with chronic allograft nephropathy in renal transplant recipients (2008), Exp. Clin. Transplant., 6, 54-58.
Organisms: Homo sapiens
Substrates and products: 5,10-methylenetetrahydrofolate + reduced acceptor => 5-methyltetrahydrofolate + oxidized acceptor
Source tissue: blood
Variants: no statistically significant differences are seen between the allelic and genotypic distribution of the MTHFR polymorphism C677T in patients chronic allograft nephropathy and with normal renal function

Weger, W.; Hofer, A.; Stanger, O.; Wolf, P.; El-Shabrawi, Y.; Renner, W.; Kerl, H.; Salmhofer, W. The methylenetetrahydrofolate reductase 677C>T gene polymorphism is not associated with chronic plaque psoriasis (2008), Exp. Dermatol., 17, 748-751.
Organisms: Homo sapiens
Substrates and products: 5,10-methylenetetrahydrofolate + reduced acceptor -> 5-methyltetrahydrofolate + oxidized acceptor
Source tissue: lymphocyte
Variants: the C677T MTHFR gene polymorphism is not associated with chronic plaque psoriasis among Caucasians

Chwatko, G.; Boers, G.H.; Strauss, K.A.; Shih, D.M.; Jakubowski, H. Mutations in methylenetetrahydrofolate reductase or cystathionine beta-synthase gene, or a high-methionine diet, increase homocysteine thiolactone levels in humans and mice (2007), FASEB J., 21, 1707-1713.
Organisms: Homo sapiens, Mus musculus
Substrates and products: 5,10-methylenetetrahydrofolate + reduced acceptor -> 5-methyltetrahydrofolate + oxidized acceptor [Mus musculus, Homo sapiens]
Source tissue: blood [Mus musculus, Homo sapiens]
Variants: R377C (the mutation increases plasma homocysteine thiolactone levels 59fold) [Mus musculus, Homo sapiens]

Hecht, S.; Pavlik, R.; Lohse, P.; Noss, U.; Friese, K.; Thaler, C.J. Common 677C-->T mutation of the 5,10-methylenetetrahydrofolate reductase gene affects follicular estradiol synthesis (2008), Fertil. Steril., 91, 56-61.
Organisms: Homo sapiens
Source tissue: granulosa cell
Variants: MTHFR gene polymorphism C677T affects follicular estradiol synthesis

Ozger, H.; Kilicoglu, O.; Yilmaz, H.; Ergen, H.A.; Yaylim, I.; Zeybek, U.; Isbir, T. Methylenetetrahydrofolate reductase C677T gene polymorphism in osteosarcoma and chondrosarcoma patients (2008), Folia Biol. (Praha), 54, 53-57.
Organisms: Homo sapiens
Substrates and products: 5,10-methylenetetrahydrofolate + reduced acceptor -> 5-methyltetrahydrofolate + oxidized acceptor
Source tissue: leukocyte
Variants: A222V (no correlation can be proved between mutation, patient tumor site, presence of metastasis, and local tumor relapse, the polymorphism is not important in an individual's susceptibility to osteosarcoma and chondrosarcoma in Turkey and may not be a useful marker for identifying patients at high risk of developing sarcomas)

Gemmati, D.; Ongaro, A.; Tognazzo, S.; Catozzi, L.; Federici, F.; Mauro, E.; Della Porta, M.; Campioni, D.; Bardi, A.; Gilli, G.; Pellati, A.; Caruso, A.; Scapoli, G.L.; De Mattei, M. Methylenetetrahydrofolate reductase C677T and A1298C gene variants in adult non-Hodgkins lymphoma patients: association with toxicity and survival (2007), Haematologica, 92, 478-485.
Organisms: Homo sapiens
Substrates and products: 5,10-methylenetetrahydrofolate + reduced acceptor -> 5-methyltetrahydrofolate + oxidized acceptor
Source tissue: blood
Variants: MTHFR C677T and A1298C gene variants play a critical role in NHL outcome, possibly by interfering with the action of methotrexate with significant effects on toxicity and survival in non-Hodgkin's lymphoma patients

Rios, D.L.; DOnofrio, L.O.; Carvalho, H.G.; Santos-Filho, A.; Galvao-Castro, B. Sex-specific effect of the thermolabile C677T mutation in the methylenetetrahydrofolate reductase gene on angiographically assessed coronary artery disease in Brazilians (2007), Hum. Biol., 79, 453-461.
Organisms: Homo sapiens
Source tissue: blood
Variants: MTHFR C677T gene polymorphism leads to a thermolabile enzyme, mild hyperhomocysteinemia, and increased coronary artery disease risk, in Caucasian Brazilians the frequency of the 677T homozygous genotype is increased in coronary artery disease cases in males but not in females, in African Brazilians the mutation is not associated with coronary artery disease in either sex

Rassoul, F.; Richter, V.; Hentschel, B.; Geisel, J.; Herrmann, W.; Kuntze, T. Plasma homocysteine levels & 677C-->T methylenetetrahydrofolate reductase gene polymorphism in patients with coronary artery disease of different severity (2008), Indian J. Med. Res., 127, 154-158.
Organisms: Homo sapiens
Source tissue: blood
Variants: hyperhomocysteinemia is significantly related to the severity of coronary artery disease independent on MTHFR polymorphism C677T

Cakir, O.; Ayyildiz, O.; Goz, M.; Sit, D.; Eren, N. Myocardial infarction and venous thrombosis in a 42-year old woman with heterozygous methylenetetrahydrofolate reductase (MTHRF) gene mutation, hyperhomocysteinemia, and protein C deficiency (2007), Int. J. Cardiol., 117, e98-100.
Organisms: Homo sapiens
Variants: A677V (the mutation is accompanied by hyperhomocysteinemia and protein C deficiency)

Kim, J.M.; Stewart, R.; Kim, S.W.; Yang, S.J.; Shin, I.S.; Shin, H.Y.; Yoon, J.S. Methylenetetrahydrofolate reductase gene and risk of Alzheimers disease in Koreans (2008), Int. J. Geriatr. Psychiatry, 23, 454-459.
Organisms: Homo sapiens
Source tissue: blood
Variants: gene polymorphism C677T is responsible for thermolabile MTHFR with reduced enzymatic activity and is associated with Alzheimer's disease

Sugimoto, K.; Murata, M.; Onizuka, M.; Inamoto, Y.; Terakura, S.; Kuwatsuka, Y.; Oba, T.; Miyamura, K.; Kodera, Y.; Naoe, T. Decreased risk of acute graft-versus-host disease following allogeneic hematopoietic stem cell transplantation in patients with the 5,10-methylenetetrahydrofolate reductase 677TT genotype (2008), Int. J. Hematol., 87, 451-458.
Organisms: Homo sapiens
Source tissue: blood
Variants: gene polymorphism C677T does not affect the risk for acute graft-versus-host disease following allogeneic hematopoietic stem cell transplantation

Boettiger, A.K.; Hurtig-Wennloef, A.; Sjoestroem, M.; Yngve, A.; Nilsson, T.K. Association of total plasma homocysteine with methylenetetrahydrofolate reductase genotypes 677C>T, 1298A>C, and 1793G>A and the corresponding haplotypes in Swedish children and adolescents (2007), Int. J. Mol. Med., 19, 659-665.
Organisms: Homo sapiens
Source tissue: blood
Variants: A222V (the major genetic impact on total plasma homocysteine concentrations is attributable to the MTHFR mutation A222V); E429A (the mutation has a minor elevating effect on total plasma homocysteine concentration); the G1793A gene polymorphism has a lowering effect on total plasma homocysteine

Arai, H.; Yamamoto, A.; Matsuzawa, Y.; Saito, Y.; Yamada, N.; Oikawa, S.; Mabuchi, H.; Teramoto, T.; Sasaki, J.; Nakaya, N.; Itakura, H.; Ishikawa, Y.; Ouchi, Y.; Horibe, H.; Egashira, T.; Hattori, H.; Kita, T. Polymorphisms of apolipoprotein E and methylenetetrahydrofolate reductase in the Japanese population (2007), J. Artheroscler. Thromb., 14, 167-171.
Organisms: Homo sapiens
Source tissue: blood
Variants: the presence of the T allele in the C677T MTHFR gene polymorphism is associated with higher homocysteine levels, which is more prominent in men than in women

Leclerc, D.; Rozen, R. Endoplasmic reticulum stress increases the expression of methylenetetrahydrofolate reductase through the IRE1 transducer (2008), J. Biol. Chem., 283, 3151-3160.
Organisms: Mus musculus
Substrates and products: 5,10-methylenetetrahydrofolate + reduced acceptor -> 5-methyltetrahydrofolate + oxidized acceptor
Activators (+): A23187 (treatment of cells results in increase in enzyme mRNA and protein); homocysteine (treatment of cells results in increase in enzyme mRNA and protein); inositol-requiring enzyme-1 (the induction of MTHFR was also observed after overexpression of inositol-requiring enzyme-1); transfection of c-Jun and two activators of c-Jun (LiCl and sodium valproate) increase MTHFR expression, MTHFR mRNA is up-regulated by endoplasmic reticulum stress; induction of MTHFR is observed after overexpression of inositol-requiring enzyme IRE1 and is inhibited by a dominant-negative mutant of IRE1. Tranfection of c-Jun and its activators LiCl and sodium valproate increase MTHFR expression, whereas inhibitor of c-Jun SP600125 reduces activation; thapsigargin (treatment of cells results in increase in enzyme mRNA and protein); tunicamycin (treatment of cells results in increase in enzyme mRNA and protein)
Inhibitors (-): inhibited by a dominant-negative mutant of inositol-requiring enzyme-1, a reported inhibitor of c-Jun (SP600125) and a dominant-negative derivative of c-Jun N-terminal kinase-1 reduce MTHFR activation
Source tissue: Neuro-2a cell
Cloning: expressed in Escherichia coli and Neuro-2a cells

Bennouar, N.; Allami, A.; Azeddoug, H.; Bendris, A.; Laraqui, A.; El Jaffali, A.; El Kadiri, N.; Benzidia, R.; Benomar, A.; Fellat, S.; Benomar, M. Thermolabile methylenetetrahydrofolate reductase C677T polymorphism and homocysteine are risk factors for coronary artery disease in Moroccan population (2007), J. Biomed. Biotechnol., 2007, 80687.
Organisms: Homo sapiens
Source tissue: blood
Variants: the coronary artery disease risk increase is mainly associated with mild hyperhomocysteinaemia in homozygous gene polymorphism C677T, whereas in heterozygous C677T it is mainly associated with the conventional risk factors

Steer, C.; Emmett, P.; Lewis, S.; Smith, G.D.; Tobias, J. The methylenetetrahydrofolate reductase (MTHFR) C677T polymorphism is associated with spinal BMD in nine-year-old children (2008), J. Bone Miner. Res., 24, 117-124.
Organisms: Homo sapiens
Variants: the MTHFR gene polymorphism C677T is associated with lumbar spine and hip bone mineral density in children

Roy, M.; Leclerc, D.; Wu, Q.; Gupta, S.; Kruger, W.D.; Rozen, R. Valproic acid increases expression of methylenetetrahydrofolate reductase (MTHFR) and induces lower teratogenicity in MTHFR deficiency (2008), J. Cell. Biochem., 105, 467-476.
Organisms: Mus musculus
Substrates and products: 5,10-methylenetetrahydrofolate + reduced acceptor -> 5-methyltetrahydrofolate + oxidized acceptor
Activators (+): Valproic acid (300 mg/kg treatment increases MTHFR promoter activity 2.5fold and MTHFR mRNA and protein 3.7fold)
Cloning: expressed in HepG2 cells

Aygun, C.; Tanyeri, B.; Ceyhan, M.; Bagci, H.; Kucukoduk, S. Diffuse multicystic encephalomalacia in a preterm baby due to homozygous methylenetetrahydrofolate reductase 677 C->T mutation (2008), J. Child Neurol., 23, 695-698.
Organisms: Homo sapiens
Substrates and products: 5,10-methylenetetrahydrofolate + reduced acceptor -> 5-methyltetrahydrofolate + oxidized acceptor
Variants: the MTHFR gene polymorphism C677T is associated with diffuse multicystic encephalomalacia

Holm, P.I.; Hustad, S.; Ueland, P.M.; Vollset, S.E.; Grotmol, T.; Schneede, J. Modulation of the homocysteine-betaine relationship by methylenetetrahydrofolate reductase 677 C->t genotypes and B-vitamin status in a large-scale epidemiological study (2007), J. Clin. Endocrinol. Metab., 92, 1535-1541.
Organisms: Homo sapiens
Substrates and products: 5,10-methylenetetrahydrofolate + reduced acceptor -> 5-methyltetrahydrofolate + oxidized acceptor
Source tissue: blood
Variants: the MTHFR gene polymorphism C677T is associated with impaired catalytic properties of the enzyme, betaine is a strong determinant of plasma tHcy in subjects with low serum folate and homozygous C677T genotype

Nishio, K.; Goto, Y.; Kondo, T.; Ito, S.; Ishida, Y.; Kawai, S.; Naito, M.; Wakai, K.; Hamajima, N. Serum folate and methylenetetrahydrofolate reductase (MTHFR) C677T polymorphism adjusted for folate intake (2008), J. Epidemiol., 18, 125-131.
Organisms: Homo sapiens
Substrates and products: 5,10-methylenetetrahydrofolate + reduced acceptor -> 5-methyltetrahydrofolate + oxidized acceptor
Source tissue: leukocyte
Variants: serum folate concentration is lower in individuals with the MTHFR 677TT genotype than in those with the MTHFR 677CC or 677CT genotypes

Bathum, L.; von Bornemann Hjelmborg, J.; Christiansen, L.; McGue, M.; Jeune, B.; Christensen, K. Methylenetetrahydrofolate reductase 677C>T and methionine synthase 2756A>G mutations: no impact on survival, cognitive functioning, or cognitive decline in nonagenarians (2007), J. Gerontol. A Biol. Sci. Med. Sci., 62, 196-201.
Organisms: Homo sapiens
Substrates and products: 5,10-methylenetetrahydrofolate + reduced acceptor -> 5-methyltetrahydrofolate + oxidized acceptor
Source tissue: blood; buccal mucosa
Variants: MTHFR genotypes are not associated with cognitive function, cognitive decline, or survival among nonagenarians

Bronowicki, J.P.; Abdelmouttaleb, I.; Peyrin-Biroulet, L.; Venard, V.; Khiri, H.; Chabi, N.; Amouzou, E.K.; Barraud, H.; Halfon, P.; Sanni, A.; Bigard, M.A.; Le Faou, A.; Gueant, J.L. Methylenetetrahydrofolate reductase 677 T allele protects against persistent HBV infection in West Africa (2008), J. Hepatol., 48, 532-539.
Organisms: Homo sapiens
Substrates and products: 5,10-methylenetetrahydrofolate + reduced acceptor -> 5-methyltetrahydrofolate + oxidized acceptor
Source tissue: blood
Variants: the MTHFR 677 T allele seems to protect against chronic hepatitis B virus infection in young African adults

Zintzaras, E.; Uhlig, K.; Koukoulis, G.N.; Papathanasiou, A.A.; Stefanidis, I. Methylenetetrahydrofolate reductase gene polymorphism as a risk factor for diabetic nephropathy: a meta-analysis (2007), J. Hum. Genet., 52, 881-890.
Organisms: Homo sapiens
Substrates and products: 5,10-methylenetetrahydrofolate + reduced acceptor -> 5-methyltetrahydrofolate + oxidized acceptor
Variants: there is some evidence of association between MTHFR C677T gene polymorphism and diabetic nephropathy

Mao, R.; Fan, Y.; Jin, Y.; Bai, J.; Fu, S. Methylenetetrahydrofolate reductase gene polymorphisms and lung cancer: a meta-analysis (2008), J. Hum. Genet., 53, 340-348.
Organisms: Homo sapiens
Substrates and products: 5,10-methylenetetrahydrofolate + reduced acceptor -> 5-methyltetrahydrofolate + oxidized acceptor
Variants: the effect of MTHFR polymorphisms C677T and A1298C on the risk of lung cancer is undetectable

Li, D.; Karp, N.; Wu, Q.; Wang, X.L.; Melnyk, S.; James, S.J.; Rozen, R. Mefolinate (5-methyltetrahydrofolate), but not folic acid, decreases mortality in an animal model of severe methylenetetrahydrofolate reductase deficiency (2008), J. Inherit. Metab. Dis., 31, 403-411.
Organisms: Homo sapiens
Substrates and products: 5,10-methylenetetrahydrofolate + reduced acceptor -> 5-methyltetrahydrofolate + oxidized acceptor
Application: medicine (MTHFR is important for postnatal growth and vitality and 5-methyltetrahydrofolate deficiency contributes to the high postnatal mortality, Mefolinate may be a good candidate drug for treatment of severe MTHFR deficiency)

Agarwal, R.P.; Peters, S.M.; Shemirani, M.; von Ahsen, N. Improved real-time multiplex polymerase chain reaction detection of methylenetetrahydrofolate reductase (MTHFR) 677C>T and 1298A>C polymorphisms using nearest neighbor model-based probe design (2007), J. Mol. Diagn., 9, 345-350.
Organisms: Homo sapiens
Substrates and products: 5,10-methylenetetrahydrofolate + reduced acceptor -> 5-methyltetrahydrofolate + oxidized acceptor
Source tissue: blood
Variants: the disorders of folate metabolism caused by MTHFR gene polymorphisms C677T and A1298C may lead to several disease states including coronary heart disease, venous thrombosis, and several types of cancer

Li, S.; Ji, M.; He, N.; Lu, Z. Application of microarray-based method for methylenetetrahydrofolate reductase (MTHFR) polymorphisms in the risk of gastric carcinoma in east China population (2007), J. Nanosci. Nanotechnol., 7, 3245-3249.
Organisms: Homo sapiens
Variants: existence of a joint effect between the MTHFR gene polymorphisms C677T and A1298C on the risk of gastric carcinoma, the single nucleotide polymorphisms are associated with the risk of gastric carcinoma in the east China population

Pradhan, M.; Behari, S.; Kalra, S.K.; Ojha, P.; Agarwal, S.; Jain, V.K. Association of methylenetetrahydrofolate reductase genetic polymorphisms with atlantoaxial dislocation (2007), J. Neurosurg. Spine, 7, 623-630.
Organisms: Homo sapiens
Substrates and products: 5,10-methylenetetrahydrofolate + reduced acceptor -> 5-methyltetrahydrofolate + oxidized acceptor
Source tissue: blood
Variants: MTHFR gene polymorphism C677T, but not A1298C has significant association with atlantoaxial dislocation

Solis, C.; Veenema, K.; Ivanov, A.A.; Tran, S.; Li, R.; Wang, W.; Moriarty, D.J.; Maletz, C.V.; Caudill, M.A. Folate intake at RDA levels is inadequate for Mexican American men with the methylenetetrahydrofolate reductase 677TT genotype (2008), J. Nutr., 138, 67-72.
Organisms: Homo sapiens
Variants: MTHFR gene polymorphism C677T is a strong modifier of folate status

Smulders, Y.M.; Smith, D.E.; Kok, R.M.; Teerlink, T.; Gellekink, H.; Vaes, W.H.; Stehouwer, C.D.; Jakobs, C. Red blood cell folate vitamer distribution in healthy subjects is determined by the methylenetetrahydrofolate reductase C677T polymorphism and by the total folate status (2007), J. Nutr. Biochem., 18, 693-699.
Organisms: Homo sapiens
Substrates and products: 5,10-methylenetetrahydrofolate + reduced acceptor -> 5-methyltetrahydrofolate + oxidized acceptor
Source tissue: erythrocyte
Variants: the MTHFR C677T genotype is the dominant determinant of nonmethylfolate accumulation in red blood cells

Kawamoto, R.; Kohara, K.; Oka, Y.; Tomita, H.; Tabara, Y.; Miki, T. An association of 5,10-methylenetetrahydrofolate reductase (MTHFR) gene polymorphism and ischemic stroke (2007), J. Stroke Cerebrovasc. Dis., 14, 67-74.
Organisms: Homo sapiens
Substrates and products: 5,10-methylenetetrahydrofolate + reduced acceptor -> 5-methyltetrahydrofolate + oxidized acceptor
Source tissue: lymphocyte
Variants: the T allele of the MTHFR C677T genotype is significantly associated with atherothrombotic infarction

Ghaedi, M.; Aleyasin, A.; Boroumand, M.A.; Abbasi, S.H.; Davoodi, S.; Mirakhori, M. Common polymorphism A1298C in methylenetetrahydrofolate reductase gene is not a risk factor for coronary artery disease in selected Iranian patients (2007), J. Tehran Univ. Heart Cent., 2, 161-166.
Organisms: Homo sapiens
Substrates and products: 5,10-methylenetetrahydrofolate + reduced acceptor -> 5-methyltetrahydrofolate + oxidized acceptor
Source tissue: blood
Variants: the A1298C polymorphism in MTHFR gene has effects on enzyme activity but it can not be considered a major risk factor for coronary artery disease in a selected Iranian population

Sabino, A.; Fernandes, A.P.; Lima, L.M.; Ribeiro, D.D.; Sousa, M.O.; de Castro Santos, M.E.; Mota, A.P.; Dusse, L.M.; das Gracas Carvalho, M. Polymorphism in the methylenetetrahydrofolate reductase (C677T) gene and homocysteine levels: a comparison in Brazilian patients with coronary arterial disease, ischemic stroke and peripheral arterial obstructive disease (2009), J. Thromb. Thrombolysis, 27, 82-87.
Organisms: Homo sapiens
Substrates and products: 5,10-methylenetetrahydrofolate + reduced acceptor -> 5-methyltetrahydrofolate + oxidized acceptor
Source tissue: blood
Variants: no significant correlation is demonstrated for C677T MTHFR gene polymorphism and homocysteine levels in Brazilian patients with coronary arterial disease, ischemic stroke, and peripheral arterial obstructive disease

Patti, G.; Fossati, C.; Nusca, A.; Mega, S.; Pasceri, V.; DAmbrosio, A.; Giannetti, B.; Annibali, O.; Avvisati, G.; Di Sciascio, G. Methylenetetrahydrofolate reductase (MTHFR) C677T genetic polymorphism and late infarct-related coronary artery patency after thrombolysis (2008), J. Thromb. Thrombolysis, 27, 413-420.
Organisms: Homo sapiens
Variants: in patients with acute myocardial infarction, MTHFR 677TT homozygosis is independently associated with a persistently occluded infarct-related artery after thrombolysis

Fukino, K.; Kawashima, T.; Suzuki, M.; Ueno, K. Methylenetetrahydrofolate reductase and reduced folate carrier-1 genotypes and methotrexate serum concentrations in patients with rheumatoid arthritis (2007), J. Toxicol. Sci., 32, 449-452.
Organisms: Homo sapiens
Source tissue: serum
Variants: no correlatio between MTHFR gene polymorphisms C677T and A1298C and serum methotrextae levels in patients with rheumatoid arthritis

Chiang, E.P.; Wang, Y.C.; Tang, F.Y. Folate restriction and methylenetetrahydrofolate reductase 677T polymorphism decreases adoMet synthesis via folate-dependent remethylation in human-transformed lymphoblasts (2007), Leukemia, 21, 651-658.
Organisms: Homo sapiens
Variants: the homozygous mutation (677TT) of the gene polymorphism C677T reduces enzyme activity, alters cellular folate composition, and decreases S-adenosyl methionine synthesis via folate-dependent re-methylation
Cloning: expressed in Epstein-Barr virus-transformed lymphoblasts

Toniutto, P.; Fabris, C.; Falleti, E.; Cussigh, A.; Fontanini, E.; Bitetto, D.; Fornasiere, E.; Minisini, R.; De Feo, T.; Marangoni, F.; Pirisi, M. Methylenetetrahydrofolate reductase C677T polymorphism and liver fibrosis progression in patients with recurrent hepatitis C (2008), Liver Int., 28, 257-263.
Organisms: Homo sapiens
Source tissue: blood
Variants: the MTHFR C677T gene polymorphism may play a role in influencing liver fibrosis progression in patients with recurrent hepatitis C

Strauss, K.A.; Morton, D.H.; Puffenberger, E.G.; Hendrickson, C.; Robinson, D.L.; Wagner, C.; Stabler, S.P.; Allen, R.H.; Chwatko, G.; Jakubowski, H.; Niculescu, M.D.; Mudd, S.H. Prevention of brain disease from severe 5,10-methylenetetrahydrofolate reductase deficiency (2007), Mol. Genet. Metab., 91, 165-175.
Organisms: Homo sapiens
Source tissue: blood
Variants: the C1129T gene polymorphism leads to severe MTHFR deficiency which is associated with brain disease

Munoz, J.B.; Lacasana, M.; Cavazos, R.G.; Borja-Aburto, V.H.; Galaviz-Hernandez, C.; Garduno, C.A. Methylenetetrahydrofolate reductase gene polymorphisms and the risk of anencephaly in Mexico (2007), Mol. Hum. Reprod., 13, 419-424.
Organisms: Homo sapiens
Substrates and products: 5,10-methylenetetrahydrofolate + reduced acceptor -> 5-methyltetrahydrofolate + oxidized acceptor
Source tissue: leukocyte
Variants: no association between the maternal 1298C allele, the 677CT/1298AC genotype or any of the corresponding genotypes, and anencephaly

Kasap, M.; Sazci, A.; Ergul, E.; Akpinar, G. Molecular phylogenetic analysis of methylenetetrahydrofolate reductase family of proteins (2007), Mol. Phylogenet. Evol., 42, 838-846.
Organisms: Agrobacterium tumefaciens, Aquifex aeolicus, Arabidopsis thaliana, Aspergillus nidulans, Aspergillus oryzae, Bacteroides thetaiotaomicron, Bifidobacterium longum, Bordetella bronchiseptica, Bordetella parapertussis, Escherichia coli, Fusarium graminearum, Macaca mulatta, Pyricularia grisea, Rattus norvegicus, Bos taurus, Bradyrhizobium japonicum, Brucella suis, Caenorhabditis elegans, Candida albicans, Candidatus Blochmannia floridanus, Caulobacter vibrioides, Chromobacterium violaceum, Collimonas fungivorans, Corynebacterium diphtheriae, Corynebacterium glutamicum, Coxiella burnetii, Desulfovibrio vulgaris, Dictyostelium discoideum, Gloeobacter violaceus, Homo sapiens, Leptospira interrogans, Macaca fascicularis, Mesorhizobium loti, Methanosarcina mazei, Mus musculus, Oryza sativa, Pasteurella multocida, Photorhabdus luminescens, Prochlorococcus marinus, Pseudomonas syringae, Ralstonia solanacearum, Rhodopirellula baltica, Rhodopseudomonas palustris, Saccharomyces cerevisiae, Schizosaccharomyces pombe, Shigella flexneri, Sinorhizobium meliloti, Streptococcus pneumoniae, Tetraodon nigroviridis, Thermus thermophilus, Vibrio cholerae, Vibrio parahaemolyticus, Vibrio vulnificus, Wolinella succinogenes, Xenopus laevis, Xylella fastidiosa, Zea mays, [Candida] glabrata
Substrates and products: 5,10-methylenetetrahydrofolate + reduced acceptor -> 5-methyltetrahydrofolate + oxidized acceptor [Escherichia coli, Rattus norvegicus, Macaca mulatta, Pyricularia grisea, Fusarium graminearum, Bordetella parapertussis, Mus musculus, Saccharomyces cerevisiae, Caenorhabditis elegans, Tetraodon nigroviridis, Bos taurus, Macaca fascicularis, Oryza sativa, Zea mays, Xenopus laevis, Arabidopsis thaliana, Shigella flexneri, Leptospira interrogans, Thermus thermophilus, Collimonas fungivorans, Corynebacterium glutamicum, Candidatus Blochmannia floridanus, Agrobacterium tumefaciens, Aquifex aeolicus, Bacteroides thetaiotaomicron, Bordetella bronchiseptica, Bradyrhizobium japonicum, Brucella suis, Caulobacter vibrioides, Chromobacterium violaceum, Corynebacterium diphtheriae, Coxiella burnetii, Desulfovibrio vulgaris, Gloeobacter violaceus, Mesorhizobium loti, Methanosarcina mazei, Pasteurella multocida, Photorhabdus luminescens, Rhodopirellula baltica, Prochlorococcus marinus, Pseudomonas syringae, Ralstonia solanacearum, Rhodopseudomonas palustris, Sinorhizobium meliloti, Streptococcus pneumoniae, Vibrio cholerae, Vibrio parahaemolyticus, Vibrio vulnificus, Wolinella succinogenes, Homo sapiens, Bifidobacterium longum, Xylella fastidiosa, Candida albicans, Schizosaccharomyces pombe, [Candida] glabrata, Aspergillus oryzae, Aspergillus nidulans, Dictyostelium discoideum]
Cofactors: FAD [Escherichia coli, Rattus norvegicus, Macaca mulatta, Pyricularia grisea, Fusarium graminearum, Bordetella parapertussis, Mus musculus, Saccharomyces cerevisiae, Caenorhabditis elegans, Tetraodon nigroviridis, Bos taurus, Macaca fascicularis, Oryza sativa, Zea mays, Xenopus laevis, Arabidopsis thaliana, Shigella flexneri, Leptospira interrogans, Thermus thermophilus, Collimonas fungivorans, Corynebacterium glutamicum, Candidatus Blochmannia floridanus, Agrobacterium tumefaciens, Aquifex aeolicus, Bacteroides thetaiotaomicron, Bordetella bronchiseptica, Bradyrhizobium japonicum, Brucella suis, Caulobacter vibrioides, Chromobacterium violaceum, Corynebacterium diphtheriae, Coxiella burnetii, Desulfovibrio vulgaris, Gloeobacter violaceus, Mesorhizobium loti, Methanosarcina mazei, Pasteurella multocida, Photorhabdus luminescens, Rhodopirellula baltica, Prochlorococcus marinus, Pseudomonas syringae, Ralstonia solanacearum, Rhodopseudomonas palustris, Sinorhizobium meliloti, Streptococcus pneumoniae, Vibrio cholerae, Vibrio parahaemolyticus, Vibrio vulnificus, Wolinella succinogenes, Homo sapiens, Bifidobacterium longum, Xylella fastidiosa, Candida albicans, Schizosaccharomyces pombe, [Candida] glabrata, Aspergillus oryzae, Aspergillus nidulans, Dictyostelium discoideum]
Variants: A177V (the mutation causes loss of the essential cofactor) [Escherichia coli]; A222V (mutant with reduced specific enzyme activity) [Homo sapiens]

Enzyme: EC 1.5.1.20: methylenetetrahydrofolate reductase [NAD(P)H].
Azarpira 2007, Names used: 5,10-methylenetetrahydrofolate reductase; MTHFR
Azarpira 2008, Names used: methylenetetrahydrofolate reductase; MTHFR
Weger 2008, Names used: methylenetetrahydrofolate reductase; MTHFR
Chwatko 2007, Names used: methylenetetrahydrofolate reductase [Mus musculus, Homo sapiens]; MTHFR [Mus musculus, Homo sapiens]
Hecht 2008, Names used: 5,10-methylenetetrahydrofolate reductase; MTHFR
Ozger 2008, Names used: methylenetetrahydrofolate reductase; MTHFR
Gemmati 2007, Names used: methylenetetrahydrofolate reductase; MTHFR
Rios 2007, Names used: methylenetetrahydrofolate reductase; MTHFR
Rassoul 2008, Names used: methylenetetrahydrofolate reductase; MTHFR
Cakir 2007, Names used: methylenetetrahydrofolate reductase; MTHFR
Kim 2008, Names used: methylenetetrahydrofolate reductase; MTHFR
Sugimoto 2008, Names used: 5,10-methylenetetrahydrofolate reductase; MTHFR
Boettiger 2007, Names used: methylenetetrahydrofolate reductase; MTHFR
Arai 2007, Names used: methylenetetrahydrofolate reductase; MTHFR
Leclerc 2008, Names used: methylenetetrahydrofolate reductase; MTHFR
Bennouar 2007, Names used: methylenetetrahydrofolate reductase; MTHFR
Steer 2008, Names used: methylenetetrahydrofolate reductase; MTHFR
Roy 2008, Names used: methylenetetrahydrofolate reductase; MTHFR
Aygun 2008, Names used: methylenetetrahydrofolate reductase; MTHFR
Holm 2007, Names used: methylenetetrahydrofolate reductase; MTHFR
Nishio 2008, Names used: 10-methylenetetrahydrofolate reductase; MTHFR
Bathum 2007, Names used: methylenetetrahydrofolate reductase; MTHFR
Bronowicki 2008, Names used: 10-methylenetetrahydrofolate reductase; MTHFR
Zintzaras 2007, Names used: methylenetetrahydrofolate reductase; MTHFR
Mao 2008, Names used: methylenetetrahydrofolate reductase; MTHFR
Li 2008, Names used: methylenetetrahydrofolate reductase; MTHFR
Agarwal 2007, Protein: MTHFR (P42898)
Agarwal 2007, Names used: methylenetetrahydrofolate reductase; MTHFR
Li 2007, Names used: methylenetetrahydrofolate reductase; MTHFR
Pradhan 2007, Names used: methylenetetrahydrofolate reductase; MTHFR
Solis 2008, Names used: methylenetetrahydrofolate reductase; MTHFR
Smulders 2007, Names used: methylenetetrahydrofolate reductase; MTHFR
Kawamoto 2007, Names used: 5,10-methylenetetrahydrofolate reductase; MTHFR
Ghaedi 2007, Names used: methylenetetrahydrofolate reductase; MTHFR
Sabino 2009, Names used: methylenetetrahydrofolate reductase; MTHFR
Patti 2008, Names used: methylenetetrahydrofolate reductase; MTHFR
Fukino 2007, Names used: methylenetetrahydrofolate reductase; MTHFR
Chiang 2007, Names used: methylenetetrahydrofolate reductase; MTHFR
Toniutto 2008, Names used: methylenetetrahydrofolate reductase; MTHFR
Strauss 2007, Names used: 5,10-methylenetetrahydrofolate reductase; MTHFR
Munoz 2007, Names used: methylenetetrahydrofolate reductase; MTHFR
Kasap 2007, Protein: metF (Q7CXU3) [Agrobacterium tumefaciens]; metF (O67422) [Aquifex aeolicus]; MTHFR2 (O80585) [Arabidopsis thaliana]; ANIA_05883 (Q5B0P7) [Aspergillus nidulans]; AO090026000520 (Q2UEQ8) [Aspergillus oryzae]; BT_3821 (Q8A146) [Bacteroides thetaiotaomicron]; metF (Q8G652) [Bifidobacterium longum]; BB0200 (A0A0H3LLF9) [Bordetella bronchiseptica]; MTHFR (Q5I598) [Bos taurus]; metF (Q89UJ7) [Bradyrhizobium japonicum]; metF (A0A0H3G3R1) [Brucella suis]; mthf-1 (Q17693) [Caenorhabditis elegans]; MET13 (Q5AEI0) [Candida albicans]; metF (Q7VRL4) [Candidatus Blochmannia floridanus]; CC_2140 (Q9A6F4) [Caulobacter vibrioides]; metF (Q7NZF6) [Chromobacterium violaceum]; Q6J6A1 [Collimonas fungivorans]; DIP1611 (Q6NGB6) [Corynebacterium diphtheriae]; Cgl2171 (Q8NNM2) [Corynebacterium glutamicum]; metF (Q83A63) [Coxiella burnetii]; metF (Q72DD2) [Desulfovibrio vulgaris]; DDB_G0279137 (Q54X84) [Dictyostelium discoideum]; glr0789 (Q7NMH7) [Gloeobacter violaceus]; MTHFR (P42898) [Homo sapiens]; metF (Q9L5C1) [Leptospira interrogans]; MTHFR (Q60HE5) [Macaca fascicularis]; Q98K87 (formerly Mesorhizobium loti) [Mesorhizobium loti]; MM_0438 (Q8PZQ4) [Methanosarcina mazei]; Mthfr (Q9WU20) [Mus musculus]; Q10BJ7 [Oryza sativa]; metF (Q9CP31) [Pasteurella multocida]; metF (Q7MYD0) [Photorhabdus luminescens]; metF (Q7VE38) [Prochlorococcus marinus]; metF (Q87V72) [Pseudomonas syringae]; metF (Q8Y389) [Ralstonia solanacearum]; metF (Q7UNJ7) [Rhodopirellula baltica]; metF (Q6N3J2) [Rhodopseudomonas palustris]; MET13 (P53128) [Saccharomyces cerevisiae]; met9 (Q10258) [Schizosaccharomyces pombe]; Q0SY49 [Shigella flexneri]; metF (Q92NK1) (synonym Sinorhizobium meliloti) [Sinorhizobium meliloti]; metF (Q8DQT1) [Streptococcus pneumoniae]; Q4T956 [Tetraodon nigroviridis]; TT_C1656 (Q72H39) [Thermus thermophilus]; VC_2685 (Q9KNP6) [Vibrio cholerae]; VP2763 (Q87L52) [Vibrio parahaemolyticus]; Q7MH66 [Vibrio vulnificus]; WS1441 (Q7M8S8) [Wolinella succinogenes]; mthfr.L (Q7ZWU2) [Xenopus laevis]; XF_1121 (Q9PEA7) [Xylella fastidiosa]; Q9SE94 [Zea mays]; MET13 (Q6FU20) [[Candida] glabrata]
Kasap 2007, Names used: methylenetetrahydrofolate reductase [Escherichia coli, Rattus norvegicus, Macaca mulatta, Pyricularia grisea, Fusarium graminearum, Bordetella parapertussis, Mus musculus, Saccharomyces cerevisiae, Caenorhabditis elegans, Tetraodon nigroviridis, Bos taurus, Macaca fascicularis, Oryza sativa, Zea mays, Xenopus laevis, Arabidopsis thaliana, Shigella flexneri, Leptospira interrogans, Thermus thermophilus, Collimonas fungivorans, Corynebacterium glutamicum, Candidatus Blochmannia floridanus, Agrobacterium tumefaciens, Aquifex aeolicus, Bacteroides thetaiotaomicron, Bordetella bronchiseptica, Bradyrhizobium japonicum, Brucella suis, Caulobacter vibrioides, Chromobacterium violaceum, Corynebacterium diphtheriae, Coxiella burnetii, Desulfovibrio vulgaris, Gloeobacter violaceus, Mesorhizobium loti, Methanosarcina mazei, Pasteurella multocida, Photorhabdus luminescens, Rhodopirellula baltica, Prochlorococcus marinus, Pseudomonas syringae, Ralstonia solanacearum, Rhodopseudomonas palustris, Sinorhizobium meliloti, Streptococcus pneumoniae, Vibrio cholerae, Vibrio parahaemolyticus, Vibrio vulnificus, Wolinella succinogenes, Homo sapiens, Bifidobacterium longum, Xylella fastidiosa, Candida albicans, Schizosaccharomyces pombe, [Candida] glabrata, Aspergillus oryzae, Aspergillus nidulans, Dictyostelium discoideum]; MTHFR [Escherichia coli, Rattus norvegicus, Macaca mulatta, Pyricularia grisea, Fusarium graminearum, Bordetella parapertussis, Mus musculus, Saccharomyces cerevisiae, Caenorhabditis elegans, Tetraodon nigroviridis, Bos taurus, Macaca fascicularis, Oryza sativa, Zea mays, Xenopus laevis, Arabidopsis thaliana, Shigella flexneri, Leptospira interrogans, Thermus thermophilus, Collimonas fungivorans, Corynebacterium glutamicum, Candidatus Blochmannia floridanus, Agrobacterium tumefaciens, Aquifex aeolicus, Bacteroides thetaiotaomicron, Bordetella bronchiseptica, Bradyrhizobium japonicum, Brucella suis, Caulobacter vibrioides, Chromobacterium violaceum, Corynebacterium diphtheriae, Coxiella burnetii, Desulfovibrio vulgaris, Gloeobacter violaceus, Mesorhizobium loti, Methanosarcina mazei, Pasteurella multocida, Photorhabdus luminescens, Rhodopirellula baltica, Prochlorococcus marinus, Pseudomonas syringae, Ralstonia solanacearum, Rhodopseudomonas palustris, Sinorhizobium meliloti, Streptococcus pneumoniae, Vibrio cholerae, Vibrio parahaemolyticus, Vibrio vulnificus, Wolinella succinogenes, Homo sapiens, Bifidobacterium longum, Xylella fastidiosa, Candida albicans, Schizosaccharomyces pombe, [Candida] glabrata, Aspergillus oryzae, Aspergillus nidulans, Dictyostelium discoideum]